Reaction class: C1b-C1y:*-C1y:C1z+O1a-C1y+O1a; C1x-C1y:*-C6a:C1z+O2x-C1y+O2x; C1y-C1y:C1z+*-*+C1y:C1y+O1a-C1y+O1a; C1z-C1y:C1y-*:C1b+C1x+O1a-C1y+C1y+O1a
KEGG reaction class RC01811 (atom-type changes at the reaction centre, the different atoms and the matched atoms)

## Substrate-product pairs
  UDP-glucuronate / UDP-apiose

## Reactions
  UDP-glucuronate <=> UDP-apiose + CO2 (R01386)
